A KEGG ortholog group

## Pathways
Virion - Lassa virus and SFTS virus (map03273)

## Functional classification
KEGG Orthology (KO) > Brite Hierarchies > Viral protein families > Viral proteins
Viral proteins > -ssRNA viruses > Phenuiviridae

This ortholog is Phenuiviridae nucleocapsid protein.
KEGG ortholog K26695
Symbol: NP

## References
Brennan B et al. Reverse genetics system for severe fever with thrombocytopenia syndrome virus. J Virol 89:3026-37 (2015) PMID:25552716
Zhou H et al. The nucleoprotein of severe fever with thrombocytopenia syndrome virus processes a stable hexameric ring to facilitate RNA encapsidation. Protein Cell 4:445-55 (2013) PMID:23702688
